MRPL46
Organism: Homo sapiens
Identifier: Q9H2W6
Protein name: Large ribosomal subunit protein mL46

Regulation collected from pathway and interaction resources:
1. AR (Androgen receptor) regulates transcription of MRPL46 [HTRIdb; PMID 20610535]
2. E2F4 (Transcription factor E2F4) regulates transcription of MRPL46 [HTRIdb; PMID 17531812]
3. YY1 (Transcriptional repressor protein YY1) induces transcription of MRPL46 [DoRothEA-A, ENCODE-proximal, HOCOMOCO, ORegAnno, DoRothEA confidence A; PMID 22951020]

Intercellular roles and location: intracellular